JPH2 (Homo sapiens): relations recorded in Comparative Toxicogenomics Database
Gene-to-gene relations here were derived automatically, often by joining two papers through a shared chemical. They need not mean that one gene acts on the other.

JPH2 has its expression controlled by NOG [PMID 27188386]; PIK3CA [PMID 20453058].
JPH2 is affected by Arsenic Trioxide [PMID 20458559]; CGP 52608 [PMID 28238834]; O-methyleugenol [PMID 32234424]; Silver [PMID 28959546]; aflatoxin B1 [PMID 32234424]; aristolochic acid A [PMID 33212167]; atrazine [PMID 22378314]; benzo[a]pyrene [PMID 27901495]; benzo[a]pyrene diol epoxide I [PMID 19150397]; benzo[e]pyrene [PMID 30157460]; cannabidiol [PMID 33244087]; cisplatin [PMID 27392435]; dorsomorphin [PMID 27188386]; doxorubicin [PMID 29803840]; methapyrilene [PMID 30157460]; methylarsonous acid [PMID 24625837]; nickel atom [PMID 25583101]; phenylmercury acetate [PMID 27188386]; prothioconazole [PMID 35048155]; silicon dioxide [PMID 25895662]; sodium dodecyl sulfate [PMID 31734321]; sulforaphane [PMID 31838189]; triclosan [PMID 30510588]; valproic acid [PMID 26272509, 27188386, 29154799].
JPH2 is in a complex with RORA.